A drug

Properties:
Formula: C12H15N3O2
Exact mass: 233.1164
Mol weight: 233.27

Efficacy:
Antiparkinsonian, Dopamine receptor agonist

Targets:
DRD2
DRD3
HTR1A

Pathways of the targets:
Neuroactive ligand-receptor interaction (hsa04080)
Serotonergic synapse (hsa04726)
Dopaminergic synapse (hsa04728)

Class:
Neuropsychiatric agent
DG01483  5-HT1A-receptor agonist

This drug is Pardoprunox (USAN/INN).
KEGG drug D09397

Classification:
Drug groups > Neuropsychiatric agent > DG01483  5-HT1A-receptor agonist > DG01324  Pardoprunox
Target-based classification of drugs > G Protein-coupled receptors > Rhodopsin family > Dopamine > DRD2
Target-based classification of drugs > G Protein-coupled receptors > Rhodopsin family > Dopamine > DRD3
Target-based classification of drugs > G Protein-coupled receptors > Rhodopsin family > Serotonin > HTR1A

Comment:
Treatment of Parkinson's disease, restless legs syndrome
Chemical structure group: DG01324

Cross-references:
PubChem: 96026077
LigandBox: D09397
